lipopolysaccharide biosynthesis in Clostridium acetobutylicum ATCC 824
Subsystem of OptFlux repository model iCAC490, a genome-scale metabolic model of Clostridium acetobutylicum ATCC 824. It holds 2 reactions and 2 genes.

- Sedoheptulose 7-phosphate ⇌ D-glycero-D-manno-Heptose 7-phosphate in the cytoplasm. NaN (EC 5.-.-.-), encoded by Unassigned.
- H2O + 0.23 H+ + D-glycero-D-manno-Heptose 1,7-bisphosphate ⇌ Orthophosphate + D-glycero-D-manno-Heptose 1-phosphate in the cytoplasm. NaN (EC 3.1.3.-), encoded by CAC3053.

Genes: Unassigned, CAC3053